MNXR195359: (S)-hydroxynitrile lyase

Reaction: cyanide (MNXM1107738) + H(+) (MNXM1) + acetone (MNXM398) = 2-hydroxy-2-methylpropanenitrile (MNXM2066)
Mass and charge balanced.
EC numbers: 4.1.2.47 ((S)-hydroxynitrile lyase)

The same reaction in each source database:
- SABIO-RK 1710: Acetone cyanohydrin = Acetone + Cyanide
